Data on one enzyme class from the literature (BRENDA)

Proudfoot, M.; Kuznetsova, E.; Brown, G.; Rao, N.N.; Kitagawa, M.; Mori, H.; Savchenko, A.; Yakunin, A.F. General Enzymatic Screens Identify Three New Nucleotidases in Escherichia coli. Biochemical Characterization of SurE, YfbR, and Yjjg (2004), J. Biol. Chem., 279, 54687-54694.
Organisms: Escherichia coli
Substrates and products: 4-nitrophenyl phosphate + H2O -> 4-nitrophenol + phosphate; 5'-dAMP + H2O -> deoxyadenosine + phosphate; 5'-dCMP + H2O -> deoxycytidine + phosphate; 5'-dGMP + H2O -> deoxyguanosine + phosphate; 5'-dIMP + H2O -> deoxyinosine + phosphate; 5'-dTMP + H2O -> thymidine + phosphate; 5'-dUMP + H2O -> deoxyuridine + phosphate; enzyme is strictly specific to deoxyribonucleoside 5'-monophosphates and does not hydrolyze ribonucleotides or deoxyribonucleoside 3'-monophosphates. It has similar levels of activity against all tested deoxyribonucleoside 5'-monophosphates
Metals and ions: Co2+ (presence of divalent cation absolutely required. Maximum activity with Co2+, followed in decreasing order by Mn2+, Cu2+. Apparent Kd value for Co2+ 0.8 mM); Cu2+ (presence of divalent cation absolutely required. Maximum activity with Co2+, followed in decreasing order by Mn2+, Cu2+); Mn2+ (presence of divalent cation absolutely required. Maximum activity with Co2+, followed in decreasing order by Mn2+, Cu2+)
Inhibitors (-): ADP (0.2 mM, 21% residual activity); ATP (0.2 mM, 18% residual activity); CTP (0.2 mM, 29% residual activity); dATP (0.2 mM, 15% residual activity); dCTP (0.2 mM, 19% residual activity); dGTP (0.2 mM, 13% residual activity); dTTP (0.2 mM, 15% residual activity); GTP (0.2 mM, 28% residual activity); ITP (0.2 mM, 29% residual activity); TTP (0.2 mM, 14% residual activity); UTP (0.2 mM, 26% residual activity)
KM: 0.008 mM for 5'-dTMP (presence of Co2+, pH 8.0, 37°C); 0.012 mM for 5'-dAMP (presence of Co2+, pH 8.0, 37°C); 0.017 mM for 5'-dIMP (presence of Co2+, pH 8.0, 37°C); 0.02 mM for 5'-dUMP (presence of Co2+, pH 8.0, 37°C); 0.036 mM for 5'-dCMP (presence of Co2+, pH 8.0, 37°C); 0.047 mM for 5'-dGMP (presence of Co2+, pH 8.0, 37°C); 2.09 mM for 4-nitrophenyl phosphate (presence of Co2+, pH 8.0, 37°C)
kcat: 0.16 s-1 for 5'-dTMP (presence of Co2+, pH 8.0, 37°C); 0.2 s-1 for 5'-dGMP (presence of Co2+, pH 8.0, 37°C); 0.23 s-1 for 5'-dCMP (presence of Co2+, pH 8.0, 37°C); 0.23 s-1 for 5'-dUMP (presence of Co2+, pH 8.0, 37°C); 0.24 s-1 for 5'-dIMP (presence of Co2+, pH 8.0, 37°C); 0.3 s-1 for 5'-dAMP (presence of Co2+, pH 8.0, 37°C); 0.56 s-1 for 4-nitrophenyl phosphate (presence of Co2+, pH 8.0, 37°C)
kcat/KM: 0.27 mM-1 s-1 for 4-nitrophenyl phosphate (presence of Co2+, pH 8.0, 37°C); 4.22 mM-1 s-1 for 5'-dGMP (presence of Co2+, pH 8.0, 37°C); 6.42 mM-1 s-1 for 5'-dCMP (presence of Co2+, pH 8.0, 37°C); 11.6 mM-1 s-1 for 5'-dUMP (presence of Co2+, pH 8.0, 37°C); 14.1 mM-1 s-1 for 5'-dIMP (presence of Co2+, pH 8.0, 37°C); 21.3 mM-1 s-1 for 5'-dTMP (presence of Co2+, pH 8.0, 37°C); 25.6 mM-1 s-1 for 5'-dAMP (presence of Co2+, pH 8.0, 37°C)
Subunits: tetramer (and trimer, 4 * 24000, SDS-PAGE); trimer (and tetramer, 3 * 24000, SDS-PAGE)
Molecular weight: 24000 Da (and tetramer, 3 * 24000, SDS-PAGE); 24000 Da (and trimer, 4 * 24000, SDS-PAGE); 71300 Da (and above 100000, gel filtration); 100000 Da (and 71300, gel filtration)
pH range: 7-8

Zimmerman, M.D.; Proudfoot, M.; Yakunin, A.; Minor, W. Structural insight into the mechanism of substrate specificity and catalytic activity of an HD-domain phosphohydrolase: the 5-deoxyribonucleotidase YfbR from Escherichia coli (2008), J. Mol. Biol., 378, 215-226.
Organisms: Escherichia coli
Substrates and products: 5'-dAMP + H2O -> deoxyadenosine + phosphate
KM: 0.016 mM for 5'-dAMP (mutant V37A, pH 7.5, 37°C); 0.017 mM for 5'-dAMP (wild-type, pH 7.5, 37°C); 0.034 mM for 5'-dAMP (mutant E122A, pH 7.5, 37°C); 0.042 mM for 5'-dAMP (mutant V30A, pH 7.5, 37°C)
kcat: 0.06 s-1 for 5'-dAMP (mutant E122A, pH 7.5, 37°C); 0.08 s-1 for 5'-dAMP (mutant V30A, pH 7.5, 37°C); 0.13 s-1 for 5'-dAMP (mutant V37A, pH 7.5, 37°C); 0.14 s-1 for 5'-dAMP (wild-type, pH 7.5, 37°C)
kcat/KM: 1.72 mM-1 s-1 for 5'-dAMP (mutant E122A, pH 7.5, 37°C); 1.98 mM-1 s-1 for 5'-dAMP (mutant V30A, pH 7.5, 37°C); 8.1 mM-1 s-1 for 5'-dAMP (wild-type, pH 7.5, 37°C); 8.41 mM-1 s-1 for 5'-dAMP (mutant V37A, pH 7.5, 37°C)
Variants: D137A (complete loss of activity); D69A (almost complete loss of activity); D77A (complete loss of activity); E122A (almost complete loss of activity); E72A (catalytically inactive. Structures complexed with Co2+ and either TMP or dAMP disclose the unusual binding mode of deoxyribonucleotides in the active site); H33A (about 20% of wild-type activity); H68A (almost complete loss of activity); R18A (almost complete loss of activity); V30A (about 80% of wild-type activity); V37A (about 85% of wild-type activity)
Crystal structure: free state and two complexes with natural substrates, to 2.1 A resolution. The free-state structure contains a large cavity accommodating the metal-coordinating HD motif of residues H33, H68, D69, and D137 and other conserved residues, i.e. R18, E72, and D77. These residues are important for activity. Residue R18 stabilizes the phosphate on the Co2+, and residue D77 forms a strong hydrogen bond critical for binding the ribose. The indole side chain of W19 is located close to the 2'-carbon atom of the deoxyribose moiety and is proposed to act as the selectivity switch for deoxyribonucleotide. The nucleotide bases of both dAMP and TMP make no specific hydrogen bonds with the protein, explaining the lack of nucleotide base selectivity. The E72A substrate complex structures also suggest a plausible single-step nucleophilic substitution mechanism

Yang, J.; Wang, F.; Yang, D.; Zhou, K.; Liu, M.; Gao, Z.; Liu, P.; Dong, Y.; Zhang, J.; Liu, Q. Structural and biochemical characterization of the yeast HD domain containing protein YGK1 reveals a metal-dependent nucleoside 5'-monophosphatase (2018), Biochem. Biophys. Res. Commun., 501, 674-681 .
Organisms: Saccharomyces cerevisiae
Substrates and products: 4-nitrophenyl phosphate + H2O -> 4-nitrophenol + phosphate; 5'-dAMP + H2O -> deoxyadenosine + phosphate (high activity); 5'-dCMP + H2O -> deoxycytidine + phosphate; 5'-dGMP + H2O -> deoxyguanosine + phosphate (best substrate); 5'-dTMP + H2O -> deoxythymidine + phosphate (high activity); AMP + H2O -> adenosine + phosphate; CMP + H2O -> cytosine + phosphate; GMP + H2O -> guanosine + phosphate; the enzyme prefers purine nucleotides to pyrimidine nucleotides, favors deoxyribonucleotides over ribonucleotides and has no detectable phosphatase activity against nucleoside 5'-triphosphates such as ATP; UMP + H2O -> uridine + phosphate
Metals and ions: Co2+ (0.1 mM used in assay conditions); Mg2+ (5 mM used in assay conditions); Mn2+ (activates)
Inhibitors (-): Zn2+ (no activity is observed in presence of Zn2+; no activity is observed in presence of Zn2+)
KM: 0.18 mM for 5'-dGMP (wild type enzyme, at pH 8.0 and 30°C); 0.23 mM for 5'-dTMP (wild type enzyme, at pH 8.0 and 30°C); 0.32 mM for 5'-dAMP (wild type enzyme, at pH 8.0 and 30°C); 0.36 mM for 5'-dCMP (wild type enzyme, at pH 8.0 and 30°C); 5.44 mM for 4-nitrophenyl phosphate (wild type enzyme, at pH 8.0 and 30°C)
kcat: 0.28 s-1 for 5'-dCMP (wild type enzyme, at pH 8.0 and 30°C); 1 s-1 for 5'-dAMP (wild type enzyme, at pH 8.0 and 30°C); 1.1 s-1 for 5'-dTMP (wild type enzyme, at pH 8.0 and 30°C); 1.2 s-1 for 5'-dGMP (wild type enzyme, at pH 8.0 and 30°C); 3.48 s-1 for 4-nitrophenyl phosphate (wild type enzyme, at pH 8.0 and 30°C)
kcat/KM: 0.64 mM-1 s-1 for 4-nitrophenyl phosphate (wild type enzyme, at pH 8.0 and 30°C); 0.78 mM-1 s-1 for 5'-dCMP (wild type enzyme, at pH 8.0 and 30°C); 3.12 mM-1 s-1 for 5'-dAMP (wild type enzyme, at pH 8.0 and 30°C); 4.78 mM-1 s-1 for 5'-dTMP (wild type enzyme, at pH 8.0 and 30°C); 6.67 mM-1 s-1 for 5'-dGMP (wild type enzyme, at pH 8.0 and 30°C)
Variants: D90A (the mutant shows no activity); E114A (the mutant shows no activity); E145A (the mutant shows almost no activity); E93A (the mutant shows almost no activity); H111A (the mutant shows slightly reduced activity compared to the wild type enzyme); H89A (the mutant shows almost no activity)
Subunits: x * 30000, SDS-PAGE
Crystal structure: selenomethionine-substituted enzyme, hanging drop vapor diffusion method, using 0.1M sodium acetate trihydrate pH 4.5, 22% (w/v) PEG 3350, 0.01M CdCl2 at 20 °C
Cloning: expressed in Escherichia coli Rosetta2 cells
Purification: Ni-NTA bead column chromatography, HiTrap Q column chromatography, and Superdex 200 gel filtration

Terakawa, A.; Natsume, A.; Okada, A.; Nishihata, S.; Kuse, J.; Tanaka, K.; Takenaka, S.; Ishikawa, S.; Yoshida, K. Bacillus subtilis 5'-nucleotidases with various functions and substrate specificities (2016), BMC Microbiol., 16, 1-13 .
Organisms: no activity in Bacillus subtilis

Enzyme: EC 3.1.3.89: 5'-deoxynucleotidase.
KEGG pathways: Purine metabolism; Pyrimidine metabolism
MetaCyc pathways: UTP and CTP dephosphorylation I; adenosine nucleotides degradation II; guanosine nucleotides degradation I; guanosine nucleotides degradation II; guanosine nucleotides degradation III; tunicamycin biosynthesis
BRENDA pathways: purine metabolism
Proudfoot 2004, Names used: YfbR
Zimmerman 2008, Protein: yfbR (P76491)
Zimmerman 2008, Names used: YfbR
Yang 2018, Protein: YGK1 (P53144)
Yang 2018, Names used: deoxyribonucleoside 5'-monophosphatase; YB92; YBR242W; YGK1; YGL101W